MNXR197289: alcohol dehydrogenase

Reaction: S-nitrosoglutathione + H(+) + NADPH = sulfinamide glutathione + NADP(+)
Mass and charge balanced.
Compounds:
- S-nitrosoglutathione (MNXM1095288; chebi:145544), C10H15N4O7S, charge -1, SMILES [NH3+][C@@H](CCC(=O)N[C@@H](CSN=O)C(=O)NCC(=O)[O-])C(=O)[O-]
- H(+) (MNXM1; mnx:PROTON), H, charge 1, SMILES [H+]
- NADPH (MNXM738702; chebi:57783), C21H26N7O17P3, charge -4, SMILES NC(=O)C1=CN([C@@H]2O[C@H](COP(=O)([O-])OP(=O)([O-])OC[C@H]3O[C@@H](N4C=NC5=C4N=CN=C5N)[C@H](OP(=O)([O-])[O-])[C@@H]3O)[C@@H](O)[C@H]2O)C=CC1
- sulfinamide glutathione (MNXM164810; chebi:145547), C10H17N4O7S, charge -1, SMILES NS(=O)C[C@H](NC(=O)CC[C@H]([NH3+])C(=O)[O-])C(=O)NCC(=O)[O-]
- NADP(+) (MNXM5; chebi:58349), C21H25N7O17P3, charge -3, SMILES NC(=O)C1=CC=C[N+]([C@@H]2O[C@H](COP(=O)([O-])OP(=O)([O-])OC[C@H]3O[C@@H](N4C=NC5=C4N=CN=C5N)[C@H](OP(=O)([O-])[O-])[C@@H]3O)[C@@H](O)[C@H]2O)=C1
EC numbers: 1.1.1.1 (alcohol dehydrogenase)

The same reaction in each source database:
- SABIO-RK 11769: NADPH + S-Nitrosoglutathione = NADP+ + Glutathione sulfinamide
